A KEGG ortholog group

## Functional classification
  KEGG Orthology (KO) > Brite Hierarchies > Protein families: metabolism > Peptidases and inhibitors
  Peptidases and inhibitors > Metallo peptidases > Family M98

This ortholog is TRPM8 channel-associated factor.
KEGG ortholog K27948
Symbol: TCAF

## Genes in model organisms
  Homo sapiens (human): TCAF2, TCAF1
  Mus musculus (house mouse): Tcaf2, Tcaf3, Tcaf1
  Rattus norvegicus (rat): Tcaf2, 134486765, Tcaf1, Fam115e
  Danio rerio (zebrafish): si:ch211-210b2.4, zgc:162193, si:ch211-210b2.3

## Cross-references
  GO: 0044325

## References
  Gkika D et al. TRP channel-associated factors are a novel protein family that regulates TRPM8 trafficking and activity. J Cell Biol 208:89-107 (2015) doi:10.1083/jcb.201402076
  Fujimoto N et al. Identification of prostatic-secreted proteins in mice by mass spectrometric analysis and evaluation of lobe-specific and androgen-dependent mRNA expression. J Endocrinol 190:793-803 (2006) doi:10.1677/joe.1.06733
